C10-C20 isoprenoid biosynthesis, non-plant eukaryotes
KEGG module M00367
Class: Pathway modules > Biosynthesis of terpenoids and polyketides > Terpenoid backbone biosynthesis

[Reaction steps]
1. Dimethylallyl diphosphate + Isopentenyl diphosphate => Geranyl diphosphate. Dimethylallyl diphosphate + Isopentenyl diphosphate <=> Diphosphate + Geranyl diphosphate (R01658, EC 2.5.1.1); catalysed by farnesyl diphosphate synthase (FDPS, K00787), geranylgeranyl diphosphate synthase, type III (GGPS1, K00804). Genes: human FDPS, GGPS1; budding yeast ERG20, BTS1; Arabidopsis FPS2, FPS1.
2. Geranyl diphosphate + Isopentenyl diphosphate => trans,trans-Farnesyl diphosphate. Geranyl diphosphate + Isopentenyl diphosphate <=> Diphosphate + trans,trans-Farnesyl diphosphate (R02003, EC 2.5.1.10); catalysed by farnesyl diphosphate synthase (FDPS, K00787), geranylgeranyl diphosphate synthase, type III (GGPS1, K00804). Genes: human FDPS, GGPS1; budding yeast ERG20, BTS1; Arabidopsis FPS2, FPS1.
3. trans,trans-Farnesyl diphosphate + Isopentenyl diphosphate => Geranylgeranyl diphosphate. trans,trans-Farnesyl diphosphate + Isopentenyl diphosphate <=> Diphosphate + Geranylgeranyl diphosphate (R02061, EC 2.5.1.29); catalysed by geranylgeranyl diphosphate synthase, type III (GGPS1, K00804). Genes: human GGPS1; budding yeast BTS1.

[Required orthologs, block by block]
1. isopentenyl-diphosphate Delta-isomerase (idi, IDI, K01823)
2. farnesyl diphosphate synthase (FDPS, K00787)
3. geranylgeranyl diphosphate synthase, type III (GGPS1, K00804)

[Logical definition]
K01823 K00787 K00804

[Organisms with the complete set]
982 genomes: Animals 762, Fungi 186, Other 19, Protists 15
Including Homo sapiens (human), Mus musculus (house mouse), Drosophila melanogaster (fruit fly), Saccharomyces cerevisiae (budding yeast)

[Pathways]
Terpenoid backbone biosynthesis (map00900)
Metabolic pathways (map01100)
Biosynthesis of secondary metabolites (map01110)
